Caption: Simplified diagram of the starch metabolic pathway including miRNAs interacting with this pathway, and their regulation in R6 stage caryopsis samples under HDT in LaGrue and Cypress. Osa-miR1428e-3p, which is downregulated under HDT in both Cypress and LaGrue, inhibits starch accumulation by targeting SnRK1b/c. By phosphorylating, SnRK1b/c activates several starch biosynthesis enzymes such as sucrose synthase (SUS), invertase (INV), UDP-glucose pyrophosphorylase (UGPase), ADP-glucose pyrophosphorylase (AGPase), soluble starch synthase (SSS), glycogen bound starch synthase (GBSS) and starch branching enzyme (SBE). On the other hand, it inhibits the activity of sucrose phosphate synthase (SPS). Osa-miR172, which is upregulated under HDT in Cypress, promotes starch biosynthesis by degrading RSR1, a transcription factor that inhibits the expression of AGPase, SSS, GBSSI and SBE. Osa-miR1436 and Osa-miR1867, the latter of which is upregulated by HDT in Cypress and LaGrue, suppresses starch biosynthesis by inhibiting GBSSII. Osa-miR1861 promotes starch biosynthesis by inhibiting Starch Binding Domain-Containing Protein 1 (SBDCP1), which is a non-competitive inhibitor of SSIIIa. Osa-miR1861 and Osa-miR1432 also promotes starch accumulation by inhibiting beta-amylase and alpha amylase, respectively.
Paper: High Daytime Temperature Responsive MicroRNA Profiles in Developing Grains of Rice Varieties with Contrasting Chalkiness. David Payne, et al. Int J Mol Sci. 2023 Jul;24(14):11631. PMC10380806, F6
Pathway figure: High Daytime Temperature Responsive MicroRNA Profiles in Developing Grains of Rice Varieties with Contrasting Chalkiness
